# TAF2
Type: protein
Organism: Homo sapiens
Identifier: Q6P1X5
Protein name: Transcription initiation factor TFIID subunit 2

Targets:
1. TAF2 is a component of SAGA complex (complex). PMID 34811519
2. TAF2 is a component of TFIID (complex). PMID 27096372